Reaction: hydrogencarbonate (MNXM1094693) + 5-amino-1-(5-phospho-beta-D-ribosyl)imidazole (MNXM1105983) + ATP (MNXM3) = H(+) (MNXM1) + ADP (MNXM40333) + 5-amino-1-(5-phospho-D-ribosyl)imidazole-4-carboxylate (MNXM737371) + phosphate (MNXM9)
Mass and charge balanced.

The same reaction in each source database:
- BiGG: 5-amino-1-(5-phospho-D-ribosyl)imidazole-4-carboxylate + ADP C10H12N5O10P2 + H+ + Phosphate = 5-amino-1-(5-phospho-D-ribosyl)imidazole + ATP C10H12N5O13P3 + Bicarbonate
- ModelSEED: ATP + H2CO3 + AIR = ADP + Phosphate + H+ + 5'-Phosphoribosyl-4-carboxy-5-aminoimidazole

Names: NCAIR synthetase and NCAIR mutase; phosphoribosylaminoimidazole carboxylase (ATP-dependent)

Source identifiers: BiGG AIRC4, ModelSEED rxn05229
MetaNetX MNXR134814
